MNXR198439: ABC-type glutathione-S-conjugate transporter

Reaction: H(+) [side 1] + ADP [side 1] + 3-(glutathion-S-yl)-3-methylhexan-1-ol [side 1] + phosphate [side 1] = ATP [side 1] + 3-(glutathion-S-yl)-3-methylhexan-1-ol [side 2] + H2O [side 1]
Mass and charge balanced. Transport between compartments.
Compounds:
- H(+) (MNXM1; mnx:PROTON), H, charge 1, SMILES [H+]
- ADP (MNXM40333; chebi:456216), C10H12N5O10P2, charge -3, SMILES NC1=NC=NC2=C1N=CN2[C@@H]1O[C@H](COP(=O)([O-])OP(=O)([O-])[O-])[C@@H](O)[C@H]1O
- 3-(glutathion-S-yl)-3-methylhexan-1-ol (MNXM818994; metacycM:CPD-21199), C17H30N3O7S, charge -1, SMILES CCCC(C)(CCO)SC[C@H](NC(=O)CC[C@H]([NH3+])C(=O)[O-])C(=O)NCC(=O)[O-]
- phosphate (MNXM9; chebi:43474), HO4P, charge -2, SMILES [H]OP(=O)([O-])[O-]
- ATP (MNXM3; chebi:30616), C10H12N5O13P3, charge -4, SMILES NC1=NC=NC2=C1N=CN2[C@@H]1O[C@H](COP(=O)([O-])OP(=O)([O-])OP(=O)([O-])[O-])[C@@H](O)[C@H]1O
- H2O (WATER; mnx:WATER), H2O, charge 0, SMILES [H]O[H]
EC numbers: 7.6.2.3 (ABC-type glutathione-S-conjugate transporter)

The same reaction in each source database:
- MetaCyc RXN-19605: 3-(glutathion-S-yl)-3-methylhexan-1-ol [outside] + ATP [inside] + H2O [inside] => 3-(glutathion-S-yl)-3-methylhexan-1-ol [inside] + ADP [inside] + phosphate [inside] + H+ [inside]
